# Biosynthesis of secondary metabolites (part 17 of 29)
KEGG reference pathway map01110

Further reactions:
Links cis-Zeatin riboside and cis-Zeatin. Reaction R08080: cis-Zeatin riboside + H2O <=> cis-Zeatin + D-Ribose.
cis-Zeatin <=> O-beta-D-Glucopyranosyl-cis-zeatin. Reaction R07260: UDP-glucose + cis-Zeatin <=> UDP + O-beta-D-Glucopyranosyl-cis-zeatin [EC 2.4.1.215]. Catalysed by cis-zeatin O-glucosyltransferase (CISZOG, K13495).
Dimethylallyl diphosphate <=> N6-(delta2-Isopentenyl)-adenosine 5'-monophosphate. Reaction R04038: Dimethylallyl diphosphate + AMP <=> Diphosphate + N6-(delta2-Isopentenyl)-adenosine 5'-monophosphate [EC 2.5.1.27]. Catalysed by adenylate dimethylallyltransferase (cytokinin synthase) (IPT, K10760).
N6-(delta2-Isopentenyl)-adenosine 5'-monophosphate <=> trans-Zeatin riboside monophosphate. Reaction R08055: N6-(delta2-Isopentenyl)-adenosine 5'-monophosphate + [Reduced NADPH---hemoprotein reductase] + Oxygen <=> trans-Zeatin riboside monophosphate + [Oxidized NADPH---hemoprotein reductase] + H2O. Catalysed by cytokinin trans-hydroxylase (CYP735A, K10717).
Reaction R08065: trans-Zeatin riboside monophosphate <=> Dihydrozeatin riboside monophosphate.
Links Dihydrozeatin riboside monophosphate and Dihydrozeatin riboside. Reaction R08071: Dihydrozeatin riboside monophosphate + H2O <=> Dihydrozeatin riboside + Orthophosphate.
Links Dihydrozeatin riboside and Dihydrozeatin. Reaction R08074: Dihydrozeatin riboside + H2O <=> Dihydrozeatin + D-Ribose.
Dihydrozeatin <=> Zeatin. Reaction R05702: Dihydrozeatin + NADP+ <=> Zeatin + NADPH + H+ [EC 1.3.1.69]. Enzyme: zeatin reductase.
Zeatin <=> O-beta-D-Glucosylzeatin. Reaction R02118: UDP-glucose + Zeatin <=> UDP + O-beta-D-Glucosylzeatin [EC 2.4.1.203]. Catalysed by zeatin O-glucosyltransferase (ZOG1, K13492).
Zeatin <=> O-beta-D-Xylosylzeatin. Reaction R02119: UDP-D-xylose + Zeatin <=> UDP + O-beta-D-Xylosylzeatin [EC 2.4.2.40]. Catalysed by zeatin O-xylosyltransferase (ZOX1, K13494).
Zeatin <=> Lupinate. Reaction R03133: O-Acetyl-L-serine + Zeatin <=> Lupinate + Acetate [EC 2.5.1.50]. Enzyme: 4.2.99.14 Transferred to.
Zeatin <=> trans-Zeatin-7-beta-D-glucoside. Reaction R08075: Zeatin + UDP-glucose <=> trans-Zeatin-7-beta-D-glucoside + UDP [EC 2.4.1.-]. Catalysed by cytokinin-N-glucosyltransferase (UGT76C1_2, K13493).
Dihydrozeatin <=> Dihydrozeatin-O-glucoside. Reaction R08076: Dihydrozeatin + UDP-glucose <=> Dihydrozeatin-O-glucoside + UDP [EC 2.4.1.-]. Catalysed by UDP-glucosyltransferase 73C (UGT73C, K13496); UDP-glucosyltransferase 85A (UGT85A, K23452).
Links trans-Zeatin riboside monophosphate and trans-Zeatin riboside. Reaction R08070: trans-Zeatin riboside monophosphate + H2O <=> trans-Zeatin riboside + Orthophosphate.
Reaction R08067: trans-Zeatin riboside <=> Dihydrozeatin riboside.
Links trans-Zeatin riboside and Zeatin. Reaction R08073: trans-Zeatin riboside + H2O <=> Zeatin + D-Ribose.
Links N6-(delta2-Isopentenyl)-adenosine 5'-monophosphate and Isopentenyl adenosine. Reaction R08069: N6-(delta2-Isopentenyl)-adenosine 5'-monophosphate + H2O <=> Isopentenyl adenosine + Orthophosphate.
Links Isopentenyl adenosine and trans-Zeatin riboside. Reaction R08066: Isopentenyl adenosine + [Reduced NADPH---hemoprotein reductase] + Oxygen <=> trans-Zeatin riboside + [Oxidized NADPH---hemoprotein reductase] + H2O.
Links Isopentenyl adenosine and N6-(Delta2-Isopentenyl)-adenine. Reaction R08072: Isopentenyl adenosine + H2O <=> N6-(Delta2-Isopentenyl)-adenine + D-Ribose.
N6-(Delta2-Isopentenyl)-adenine <=> Discadenine. Reaction R03726: S-Adenosyl-L-methionine + N6-(Delta2-Isopentenyl)-adenine <=> 5'-Methylthioadenosine + Discadenine [EC 2.5.1.24]. Enzyme: discadenine synthase.
N6-(Delta2-Isopentenyl)-adenine <=> Adenine. Reaction R05708: N6-(Delta2-Isopentenyl)-adenine + H2O + Acceptor <=> Adenine + 3-Methyl-2-butenal + Reduced acceptor [EC 1.5.99.12]. Catalysed by cytokinin dehydrogenase (CKX, K00279).
Links N6-(Delta2-Isopentenyl)-adenine and Zeatin. Reaction R08068: N6-(Delta2-Isopentenyl)-adenine + [Reduced NADPH---hemoprotein reductase] + Oxygen <=> Zeatin + [Oxidized NADPH---hemoprotein reductase] + H2O.
Dimethylallyl diphosphate <=> Isopentenyladenosine-5'-triphosphate. Reaction R08051: Dimethylallyl diphosphate + ATP <=> Isopentenyladenosine-5'-triphosphate + Diphosphate [EC 2.5.1.112]. Catalysed by adenylate dimethylallyltransferase (cytokinin synthase) (IPT, K10760).
Isopentenyladenosine-5'-triphosphate <=> trans-Zeatin riboside triphosphate. Reaction R08053: Isopentenyladenosine-5'-triphosphate + [Reduced NADPH---hemoprotein reductase] + Oxygen <=> trans-Zeatin riboside triphosphate + [Oxidized NADPH---hemoprotein reductase] + H2O. Catalysed by cytokinin trans-hydroxylase (CYP735A, K10717).
Links trans-Zeatin riboside triphosphate and trans-Zeatin riboside diphosphate. Reaction R08063: trans-Zeatin riboside triphosphate + H2O <=> trans-Zeatin riboside diphosphate + Orthophosphate.
Links trans-Zeatin riboside diphosphate and trans-Zeatin riboside monophosphate. Reaction R08064: trans-Zeatin riboside diphosphate + H2O <=> trans-Zeatin riboside monophosphate + Orthophosphate.
Dimethylallyl diphosphate <=> Isoprene. Reaction R08199: Dimethylallyl diphosphate <=> Isoprene + Diphosphate [EC 4.2.3.27]. Catalysed by isoprene synthase (ispS, K12742).
Dimethylallyl diphosphate <=> 1-Hydroxy-2-methyl-2-butenyl 4-diphosphate. Reaction R08210: Dimethylallyl diphosphate + 2 Oxidized ferredoxin + H2O <=> 1-Hydroxy-2-methyl-2-butenyl 4-diphosphate + 2 Reduced ferredoxin + 2 H+ [EC 1.17.7.4]. Catalysed by 4-hydroxy-3-methylbut-2-en-1-yl diphosphate reductase (ispH, lytB, K03527).
Links Dimethylallyl diphosphate and Chrysanthemyl diphosphate. Reaction R08948: 2 Dimethylallyl diphosphate <=> Diphosphate + Chrysanthemyl diphosphate [EC 2.5.1.67]. Catalysed by chrysanthemyl/lavandulyl diphosphate synthase / chrysanthemol synthase (CDS, FDS-5, K29095).
Links Chrysanthemyl diphosphate and Chrysanthemol. Reaction R13653: Chrysanthemyl diphosphate + H2O <=> Chrysanthemol + Diphosphate [EC 3.1.7.-]. Catalysed by chrysanthemyl/lavandulyl diphosphate synthase / chrysanthemol synthase (CDS, FDS-5, K29095).
Oxygen + beta-Amyrin <=> 24-Hydroxy-beta-amyrin. Reaction R09604: beta-Amyrin + [Reduced NADPH---hemoprotein reductase] + Oxygen <=> 24-Hydroxy-beta-amyrin + [Oxidized NADPH---hemoprotein reductase] + H2O [EC 1.14.14.134]. Catalysed by beta-amyrin 24-hydroxylase (CYP93E1, K15814).
Chorismate <=> 3-[(1-Carboxyvinyl)oxy]benzoate. Reaction R10666: Chorismate <=> 3-[(1-Carboxyvinyl)oxy]benzoate + H2O [EC 4.2.1.151]. Catalysed by chorismate dehydratase (mqnA, K11782).
3-[(1-Carboxyvinyl)oxy]benzoate <=> 6-Amino-6-deoxyfutalosine. Reaction R10667: S-Adenosyl-L-methionine + 3-[(1-Carboxyvinyl)oxy]benzoate + H2O <=> 6-Amino-6-deoxyfutalosine + L-Methionine + HCO3- [EC 2.5.1.120]. Catalysed by aminodeoxyfutalosine synthase (mqnE, K18285).
6-Amino-6-deoxyfutalosine <=> Dehypoxanthine futalosine. Reaction R10668: 6-Amino-6-deoxyfutalosine + H2O <=> Dehypoxanthine futalosine + Adenine [EC 3.2.2.30]. Catalysed by adenosylhomocysteine/aminodeoxyfutalosine nucleosidase (K18284).
Dehypoxanthine futalosine <=> Cyclic dehypoxanthine futalosine. Reaction R08588: Dehypoxanthine futalosine + S-Adenosyl-L-methionine <=> Cyclic dehypoxanthine futalosine + 5'-Deoxyadenosine + L-Methionine [EC 1.21.98.1]. Catalysed by cyclic dehypoxanthinyl futalosine synthase (mqnC, K11784).
Cyclic dehypoxanthine futalosine <=> 1,4-Dihydroxy-6-naphthoate. Reaction R08589: Cyclic dehypoxanthine futalosine <=> 1,4-Dihydroxy-6-naphthoate + Glycerone [EC 4.1.99.29, 1.14.-.-]. Catalysed by 5,8-dihydroxy-2-naphthoate synthase (mqnD, K11785).
Reaction R08596: 1,4-Dihydroxy-6-naphthoate <=> Menaquinone.
Menaquinone <=> Menaquinol. Reaction R02964: Menaquinone + H+ + NADH <=> Menaquinol + NAD+ [EC 1.6.5.2]. Catalysed by NAD(P)H dehydrogenase (quinone) (NQO1, K00355); NAD(P)H dehydrogenase (quinone) (wrbA, K03809); NAD(P)H dehydrogenase (quinone) (qorB, K19267).
Menaquinol <=> 2,3-Epoxymenaquinone. Reaction R09991: 2,3-Epoxymenaquinone + Gla protein + H2O <=> Menaquinol + Gla protein precursor + CO2 + Oxygen [EC 4.1.1.90]. Catalysed by vitamin K-dependent gamma-carboxylase (GGCX, K10106).
Menaquinone <=> 2,3-Epoxymenaquinone. Reaction R09992: 2,3-Epoxymenaquinone + Dithiothreitol <=> Menaquinone + Oxidized dithiothreitol + H2O [EC 1.17.4.4]. Catalysed by vitamin-K-epoxide reductase (warfarin-sensitive) (VKORC1, K05357).
6-Amino-6-deoxyfutalosine <=> Futalosine. Reaction R10695: 6-Amino-6-deoxyfutalosine + H2O <=> Futalosine + Ammonia [EC 3.5.4.40]. Catalysed by aminodeoxyfutalosine deaminase (add, K18286); aminodeoxyfutalosine deaminase (mqnX, K20810).
Futalosine <=> Dehypoxanthine futalosine. Reaction R08587: Futalosine + H2O <=> Dehypoxanthine futalosine + Hypoxanthine [EC 3.2.2.26]. Catalysed by futalosine hydrolase (mqnB, K11783).
(1R,6R)-1,4,5,5a,6,9-Hexahydrophenazine-1,6-dicarboxylate <=> (1R,10aS)-1,4,10,10a-Tetrahydrophenazine-1,6-dicarboxylate. Reaction R11489: (1R,6R)-1,4,5,5a,6,9-Hexahydrophenazine-1,6-dicarboxylate + Oxygen <=> (1R,10aS)-1,4,10,10a-Tetrahydrophenazine-1,6-dicarboxylate + Hydrogen peroxide [EC 1.10.3.16]. Catalysed by dihydrophenazinedicarboxylate synthase (phzG, K20262).
(1R,10aS)-1,4,10,10a-Tetrahydrophenazine-1,6-dicarboxylate <=> (5aS)-5,5a-Dihydrophenazine-1,6-dicarboxylate. Reaction R11490: (1R,10aS)-1,4,10,10a-Tetrahydrophenazine-1,6-dicarboxylate + Oxygen <=> (5aS)-5,5a-Dihydrophenazine-1,6-dicarboxylate + Hydrogen peroxide [EC 1.10.3.16]. Catalysed by dihydrophenazinedicarboxylate synthase (phzG, K20262).
Reaction R11574: (5aS)-5,5a-Dihydrophenazine-1,6-dicarboxylate <=> 5,10-Dihydrophenazine-1,6-dicarboxylate. Non-enzymatic.
Links 5,10-Dihydrophenazine-1,6-dicarboxylate and Phenazine-1,6-dicarboxylic acid. Reaction R11575: 5,10-Dihydrophenazine-1,6-dicarboxylate + Oxygen <=> Phenazine-1,6-dicarboxylic acid + Hydrogen peroxide. Non-enzymatic.
Reaction R11571: (1R,10aS)-1,4,10,10a-Tetrahydrophenazine-1-carboxylate <=> (1R)-1,4,5,10-Tetrahydrophenazine-1-carboxylate. Non-enzymatic.
Links (1R)-1,4,5,10-Tetrahydrophenazine-1-carboxylate and 5,10-Dihydrophenazine. Reaction R11572: (1R)-1,4,5,10-Tetrahydrophenazine-1-carboxylate + Oxygen <=> 5,10-Dihydrophenazine + Hydrogen peroxide + CO2. Non-enzymatic.
Links 5,10-Dihydrophenazine and Phenazine. Reaction R11573: 5,10-Dihydrophenazine + Oxygen <=> Phenazine + Hydrogen peroxide. Non-enzymatic.
5,10-Dihydrophenazine-1-carboxylate <=> 9-(Dimethylallyl)-5,10-dihydrophenazine-1-carboxylate. Reaction R10966: Dimethylallyl diphosphate + 5,10-Dihydrophenazine-1-carboxylate <=> Diphosphate + 9-(Dimethylallyl)-5,10-dihydrophenazine-1-carboxylate [EC 2.5.1.121]. Catalysed by 5,10-dihydrophenazine-1-carboxylate 9-dimethylallyltransferase (ppzP, K21338).
Phenazine-1-carboxylate <=> 1-Hydroxyphenazine. Reaction R11578: Phenazine-1-carboxylate + NADH + Oxygen + H+ <=> 1-Hydroxyphenazine + NAD+ + CO2 + H2O [EC 1.14.13.218]. Catalysed by 5-methylphenazine-1-carboxylate 1-monooxygenase (phzS, K20940).
Isochorismate <=> (2S,3S)-2,3-Dihydro-2,3-dihydroxybenzoate. Reaction R03037: Isochorismate + H2O <=> (2S,3S)-2,3-Dihydro-2,3-dihydroxybenzoate + Pyruvate [EC 3.3.2.1]. Catalysed by bifunctional isochorismate lyase / aryl carrier protein (entB, dhbB, K01252).
(2S,3S)-2,3-Dihydro-2,3-dihydroxybenzoate <=> 2,3-Dihydroxybenzoate. Reaction R01505: (2S,3S)-2,3-Dihydro-2,3-dihydroxybenzoate + NAD+ <=> 2,3-Dihydroxybenzoate + NADH + H+ [EC 1.3.1.28]. Catalysed by 2,3-dihydro-2,3-dihydroxybenzoate dehydrogenase (entA, K00216).
2,3-Dihydroxybenzoate <=> Enterochelin. Reaction R07644: 6 ATP + 3 2,3-Dihydroxybenzoate + 3 L-Serine <=> Enterochelin + 6 AMP + 6 Diphosphate [EC 6.3.2.14]. Catalysed by bifunctional isochorismate lyase / aryl carrier protein (entB, dhbB, K01252); enterobactin synthetase component D / holo-[acyl-carrier protein] synthase (entD, pptT, K02362); 2,3-dihydroxybenzoate---[aryl-carrier protein] ligase (entE, dhbE, K02363); L-serine---[L-seryl-carrier protein] ligase (entF, K02364).
Isochorismate <=> Salicylate. Reaction R06602: Isochorismate <=> Salicylate + Pyruvate [EC 4.2.99.21]. Catalysed by salicylate synthetase (mbtI, irp9, K04781); isochorismate pyruvate lyase (pchB, K04782).
Phylloquinol <=> Phylloquinone. Reaction R03816: Phylloquinone + NADH + H+ <=> Phylloquinol + NAD+ [EC 1.6.5.2]. Catalysed by NAD(P)H dehydrogenase (quinone) (NQO1, K00355); NAD(P)H dehydrogenase (quinone) (wrbA, K03809); NAD(P)H dehydrogenase (quinone) (qorB, K19267).
Phylloquinone <=> Vitamin K1 epoxide. Reaction R03511: Phylloquinone + Oxidized dithiothreitol + H2O <=> Vitamin K1 epoxide + Dithiothreitol [EC 1.17.4.4]. Catalysed by vitamin-K-epoxide reductase (warfarin-sensitive) (VKORC1, K05357).
Phylloquinol <=> Vitamin K1 epoxide. Reaction R05144: Gla protein + Vitamin K1 epoxide + H2O <=> Gla protein precursor + Phylloquinol + CO2 + Oxygen [EC 4.1.1.90]. Catalysed by vitamin K-dependent gamma-carboxylase (GGCX, K10106).
(S)-2-Acetolactate <=> (R)-Acetoin. Reaction R02948: (S)-2-Acetolactate <=> (R)-Acetoin + CO2 [EC 4.1.1.5]. Catalysed by acetolactate decarboxylase (alsD, budA, K01575).
Reaction R02949: (R)-Acetoin <=> (S)-Acetoin [EC 5.1.2.4]. Enzyme: acetoin racemase.
Links (S)-2-Acetolactate and Diacetyl. Reaction R10506: (S)-2-Acetolactate + Acceptor <=> Diacetyl + CO2 + Reduced acceptor. Non-enzymatic.
Diacetyl <=> (S)-Acetoin. Reaction R09078: Diacetyl + NADH + H+ <=> (S)-Acetoin + NAD+ [EC 1.1.1.304]. Catalysed by meso-butanediol dehydrogenase / (S,S)-butanediol dehydrogenase / diacetyl reductase (butA, budC, K03366); meso-butanediol dehydrogenase / (S,S)-butanediol dehydrogenase / diacetyl reductase (budC, K18009).
L-Valine <=> 3-Methyl-2-oxobutanoic acid. Reaction R01215: L-Valine + Pyruvate <=> 3-Methyl-2-oxobutanoic acid + L-Alanine [EC 2.6.1.66]. Catalysed by valine--pyruvate aminotransferase (avtA, K00835); alanine-synthesizing transaminase (alaA, K14260).
L-Valine <=> 3-Methyl-2-oxobutanoic acid. Reaction R01434: L-Valine + H2O + NAD+ <=> 3-Methyl-2-oxobutanoic acid + Ammonia + NADH + H+ [EC 1.4.1.23, 1.4.1.9]. Catalysed by leucine dehydrogenase (K00263); valine dehydrogenase (NAD+) (vdh, K00271).
L-Valine <=> (E)-2-Methylpropanal oxime. Reaction R08663: L-Valine + 2 Oxygen + 2 [Reduced NADPH---hemoprotein reductase] <=> (E)-2-Methylpropanal oxime + 2 [Oxidized NADPH---hemoprotein reductase] + CO2 + 3 H2O [EC 1.14.14.38]. Catalysed by valine N-monooxygenase (CYP79D1_2, K13401).
Reaction R10034: (E)-2-Methylpropanal oxime <=> (Z)-2-Methylpropanal oxime [EC 1.14.14.41]. Catalysed by (E)-2-methylbutanal oxime monooxygenase (CYP71E7, K16265).
Links (Z)-2-Methylpropanal oxime and Acetone cyanohydrin. Reaction R10038: (Z)-2-Methylpropanal oxime + NADPH + H+ + Oxygen <=> Acetone cyanohydrin + NADP+ + 2 H2O.
Acetone cyanohydrin <=> Hydrogen cyanide. Reaction R01553: Acetone cyanohydrin <=> Hydrogen cyanide + Acetone [EC 4.1.2.46, 4.1.2.47]. Catalysed by (S)-hydroxynitrile lyase (HNL, K13033); aliphatic (R)-hydroxynitrile lyase (K14577).
Acetone cyanohydrin <=> Linamarin. Reaction R03625: UDP-glucose + Acetone cyanohydrin <=> UDP + Linamarin [EC 2.4.1.63]. Catalysed by cyanohydrin UDP-glucosyltransferase (UGT85K, K16266).
L-Valine <=> N-Hydroxy-L-valine. Reaction R10031: L-Valine + Oxygen + [Reduced NADPH---hemoprotein reductase] <=> N-Hydroxy-L-valine + [Oxidized NADPH---hemoprotein reductase] + H2O [EC 1.14.14.38, 1.14.14.39]. Catalysed by valine N-monooxygenase (CYP79D1_2, K13401); isoleucine N-monooxygenase (CYP79D3_4, K14984).
N-Hydroxy-L-valine <=> N,N-Dihydroxy-L-valine. Reaction R10032: N-Hydroxy-L-valine + Oxygen + [Reduced NADPH---hemoprotein reductase] <=> N,N-Dihydroxy-L-valine + [Oxidized NADPH---hemoprotein reductase] + H2O [EC 1.14.14.38, 1.14.14.39]. Catalysed by valine N-monooxygenase (CYP79D1_2, K13401); isoleucine N-monooxygenase (CYP79D3_4, K14984).
N,N-Dihydroxy-L-valine <=> (E)-2-Methylpropanal oxime. Reaction R10033: N,N-Dihydroxy-L-valine <=> (E)-2-Methylpropanal oxime + CO2 + H2O [EC 1.14.14.38, 1.14.14.39]. Catalysed by valine N-monooxygenase (CYP79D1_2, K13401); isoleucine N-monooxygenase (CYP79D3_4, K14984).
L-Isoleucine <=> (S)-3-Methyl-2-oxopentanoic acid. Reaction R02196: L-Isoleucine + NAD+ + H2O <=> (S)-3-Methyl-2-oxopentanoic acid + Ammonia + NADH + H+ [EC 1.4.1.9]. Catalysed by leucine dehydrogenase (K00263).
Links L-Isoleucine and Jadomycin A. Reaction R09344: 2,3-Dehydro-UWM6 + L-Isoleucine <=> Jadomycin A + CO2 + H2O.
Reaction R06670: Jadomycin A <=> Jadomycin B [EC 2.4.1.-]. Catalysed by glycosyltransferase (jadS, K15929).
L-Isoleucine <=> (E)-2-Methylbutanal oxime. Reaction R09403: L-Isoleucine + 2 Oxygen + 2 [Reduced NADPH---hemoprotein reductase] <=> (E)-2-Methylbutanal oxime + 2 [Oxidized NADPH---hemoprotein reductase] + CO2 + 3 H2O [EC 1.14.14.39]. Catalysed by isoleucine N-monooxygenase (CYP79D3_4, K14984).
Reaction R10030: (E)-2-Methylbutanal oxime <=> (Z)-2-Methylbutanal oxime [EC 1.14.14.41]. Catalysed by (E)-2-methylbutanal oxime monooxygenase (CYP71E7, K16265).
L-Isoleucine <=> N-Hydroxy-L-isoleucine. Reaction R10027: L-Isoleucine + Oxygen + [Reduced NADPH---hemoprotein reductase] <=> N-Hydroxy-L-isoleucine + [Oxidized NADPH---hemoprotein reductase] + H2O [EC 1.14.14.38, 1.14.14.39]. Catalysed by valine N-monooxygenase (CYP79D1_2, K13401); isoleucine N-monooxygenase (CYP79D3_4, K14984).
N-Hydroxy-L-isoleucine <=> N,N-Dihydroxy-L-isoleucine. Reaction R10028: N-Hydroxy-L-isoleucine + Oxygen + [Reduced NADPH---hemoprotein reductase] <=> N,N-Dihydroxy-L-isoleucine + [Oxidized NADPH---hemoprotein reductase] + H2O [EC 1.14.14.38, 1.14.14.39]. Catalysed by valine N-monooxygenase (CYP79D1_2, K13401); isoleucine N-monooxygenase (CYP79D3_4, K14984).
N,N-Dihydroxy-L-isoleucine <=> (E)-2-Methylbutanal oxime. Reaction R10029: N,N-Dihydroxy-L-isoleucine <=> (E)-2-Methylbutanal oxime + CO2 + H2O [EC 1.14.14.38, 1.14.14.39]. Catalysed by valine N-monooxygenase (CYP79D1_2, K13401); isoleucine N-monooxygenase (CYP79D3_4, K14984).
L-Histidine <=> Histamine. Reaction R01167: L-Histidine <=> Histamine + CO2 [EC 4.1.1.22]. Catalysed by histidine decarboxylase (hdc, HDC, K01590).
Reaction R08413: L-Histidine <=> Pilocarpine.
L-Histidine + L-Tryptophan <=> Histidyltryptophyldiketopiperazine. Reaction R12436: L-Tryptophan + L-Histidine <=> Histidyltryptophyldiketopiperazine [EC 6.3.2.-]. Catalysed by histidyltryptophyldiketopiperazine synthetase (ROQA, K23888).
Histidyltryptophyldiketopiperazine <=> Roquefortine D. Reaction R12437: Histidyltryptophyldiketopiperazine + Dimethylallyl diphosphate <=> Roquefortine D + Diphosphate [EC 2.5.1.-]. Catalysed by roquefortine prenyltransferase (ROQD, K23889).
Reaction R12440: Roquefortine D <=> Roquefortine C [EC 1.-.-.-]. Catalysed by gliotoxin/aspirochlorine/mycotoxins biosynthesis cytochrome P450 monooxygenase (GLIC, ACLC, K21294).
Roquefortine C <=> Glandicoline A. Reaction R12441: Roquefortine C + 2 [Reduced NADPH---hemoprotein reductase] + 2 Oxygen <=> Glandicoline A + 2 [Oxidized NADPH---hemoprotein reductase] + 3 H2O [EC 1.14.14.-]. Catalysed by mycotoxins biosynthesis FAD-dependent monooxygenase (ROQM, K23890).
Glandicoline A <=> Glandicoline B. Reaction R12442: Glandicoline A + [Reduced NADPH---hemoprotein reductase] + Oxygen <=> Glandicoline B + [Oxidized NADPH---hemoprotein reductase] + H2O [EC 1.14.14.-]. Catalysed by mycotoxins biosynthesis cytochrome P450 monooxygenase RoqO (ROQO, K23892).
Glandicoline B <=> Meleagrin. Reaction R12443: Glandicoline B + S-Adenosyl-L-methionine <=> Meleagrin + S-Adenosyl-L-homocysteine [EC 2.1.1.-]. Catalysed by glandicoline B O-methyltransferase (ROQN, K23891).
Roquefortine C <=> N1-Hydroxy-roquefortine C. Reaction R12444: Roquefortine C + [Reduced NADPH---hemoprotein reductase] + Oxygen <=> N1-Hydroxy-roquefortine C + [Oxidized NADPH---hemoprotein reductase] + H2O [EC 1.14.14.-]. Catalysed by mycotoxins biosynthesis FAD-dependent monooxygenase (ROQM, K23890).
N1-Hydroxy-roquefortine C <=> Roquefortine L. Reaction R12445: N1-Hydroxy-roquefortine C + [Reduced NADPH---hemoprotein reductase] + Oxygen <=> Roquefortine L + [Oxidized NADPH---hemoprotein reductase] + 2 H2O [EC 1.14.14.-]. Catalysed by mycotoxins biosynthesis FAD-dependent monooxygenase (ROQM, K23890).
Roquefortine L <=> Glandicoline B. Reaction R12446: Roquefortine L + [Reduced NADPH---hemoprotein reductase] + Oxygen <=> Glandicoline B + [Oxidized NADPH---hemoprotein reductase] + H2O [EC 1.14.14.-]. Catalysed by mycotoxins biosynthesis cytochrome P450 monooxygenase RoqO (ROQO, K23892).
N1-Hydroxy-roquefortine C <=> Roquefortine F. Reaction R12447: N1-Hydroxy-roquefortine C + S-Adenosyl-L-methionine <=> Roquefortine F + S-Adenosyl-L-homocysteine [EC 2.1.1.-]. Catalysed by glandicoline B O-methyltransferase (ROQN, K23891).
Roquefortine F <=> Neoxaline. Reaction R12448: Roquefortine F + [Reduced NADPH---hemoprotein reductase] + Oxygen <=> Neoxaline + [Oxidized NADPH---hemoprotein reductase] + H2O [EC 1.14.14.-]. Catalysed by mycotoxins biosynthesis cytochrome P450 monooxygenase RoqO (ROQO, K23892).
Reaction R12438: Histidyltryptophyldiketopiperazine <=> Dehydrohistidyltryptophyldiketopiperazine [EC 1.-.-.-]. Catalysed by gliotoxin/aspirochlorine/mycotoxins biosynthesis cytochrome P450 monooxygenase (GLIC, ACLC, K21294).
Dehydrohistidyltryptophyldiketopiperazine <=> Roquefortine C. Reaction R12439: Dehydrohistidyltryptophyldiketopiperazine + Dimethylallyl diphosphate <=> Roquefortine C + Diphosphate [EC 2.5.1.-]. Catalysed by roquefortine prenyltransferase (ROQD, K23889).
L-Glutamate <=> 2-Oxoglutarate. Reaction R00093: 2 L-Glutamate + NAD+ <=> L-Glutamine + 2-Oxoglutarate + NADH + H+ [EC 1.4.1.14]. Catalysed by glutamate synthase (NADH) (GLT1, K00264).
2-Oxoglutarate <=> (R)-2-Hydroxybutane-1,2,4-tricarboxylate. Reaction R00271: Acetyl-CoA + H2O + 2-Oxoglutarate <=> (R)-2-Hydroxybutane-1,2,4-tricarboxylate + CoA [EC 2.3.3.14]. Catalysed by homocitrate synthase (LYS21, LYS20, K01655); methanogen homocitrate synthase (aksA, K10977).
(R)-2-Hydroxybutane-1,2,4-tricarboxylate <=> (Z)-But-1-ene-1,2,4-tricarboxylate. Reaction R03444: (R)-2-Hydroxybutane-1,2,4-tricarboxylate <=> (Z)-But-1-ene-1,2,4-tricarboxylate + H2O [EC 4.2.1.114, 4.2.1.-]. Catalysed by methanogen homoaconitase large subunit (aksD, K16792); methanogen homoaconitase small subunit (aksE, K16793); homoaconitase (ACO2, K17450).
2-Oxoglutarate <=> Succinyl-CoA. Reaction R01197: 2 Reduced ferredoxin + Succinyl-CoA + CO2 + 2 H+ <=> 2 Oxidized ferredoxin + 2-Oxoglutarate + CoA [EC 1.2.7.11, 1.2.7.3]. Catalysed by 2-oxoglutarate/2-oxoacid ferredoxin oxidoreductase subunit alpha (korA, oorA, K00174); 2-oxoglutarate/2-oxoacid ferredoxin oxidoreductase subunit beta (korB, oorB, K00175); 2-oxoglutarate ferredoxin oxidoreductase subunit delta (korD, oorD, K00176); 2-oxoglutarate ferredoxin oxidoreductase subunit gamma (korC, oorC, K00177).
2-Oxoglutarate <=> Succinyl-CoA. Reaction R08549: 2-Oxoglutarate + CoA + NAD+ <=> Succinyl-CoA + CO2 + NADH + H+ [EC 1.2.1.105]. Catalysed by 2-oxoglutarate dehydrogenase E1 component (OGDH, sucA, K00164); dihydrolipoyl dehydrogenase (DLD, lpd, K00382); 2-oxoglutarate dehydrogenase E2 component (dihydrolipoamide succinyltransferase) (DLST, sucB, K00658); multifunctional 2-oxoglutarate metabolism enzyme (kgd, K01616).
L-Glutamate <=> 2-Oxoglutarate. Reaction R00114: 2 L-Glutamate + NADP+ <=> L-Glutamine + 2-Oxoglutarate + NADPH + H+ [EC 1.4.1.13]. Catalysed by glutamate synthase (NADPH) large chain (gltB, K00265); glutamate synthase (NADPH) small chain (gltD, K00266).
L-Glutamate <=> L-Glutamyl 5-phosphate. Reaction R00239: ATP + L-Glutamate <=> ADP + L-Glutamyl 5-phosphate [EC 2.7.2.11]. Catalysed by glutamate 5-kinase (proB, K00931); delta-1-pyrroline-5-carboxylate synthetase (ALDH18A1, P5CS, K12657).
